MSX1 (msh homeobox 1)
Signalling relations curated in SPIKE. Organism: Homo sapiens.

Interacts with: CREBBP (IP) [PMID 16713569]; SP1 (IP) [PMID 16713569]; TAF1 (IP) [PMID 16713569]; TBP (IP) [PMID 16713569]